Ligand: KT-109
Type: synthetic organic

Targets:
1. αβ-Hydrolase 6 [ABHD6] (inhibitor, inhibition; pIC50 7.8; human; PMID 23103940)
2. diacylglycerol lipase α [DAGLA] (inhibitor, inhibition; pIC50 5.6; human; PMID 23103940)
3. diacylglycerol lipase β [DAGLB] (inhibitor, inhibition; pIC50 7.4; human; PMID 23103940)
4. diacylglycerol lipase β [DAGLB] (inhibitor, inhibition; pIC50 7.1; human; PMID 23103940)